Automatic matches of the figure's words to Homo sapiens gene names (unchecked): HIF1A, CAV1, MAF, GSK3B

Caption: Mechanisms of HO-1 dysregulation in cystic fibrosis (CF). In the absence of functional CFTR: (A) MΦs have a blunted PI3K/AKT signaling in response to TLR4 activation, which leads to accumulation of miR-199a-5p, which reduces Cav1 expression. Loss of Cav1 impairs translocation and compartmentalization of HO-1 at the plasma membrane (PM); (B) blunted PI3K/AKT signaling in CF cells results in elevated levels of active GSK3β, which leads to Nrf2 ubiquitination and proteasomal degradation and (C) affects the stability of HIF-1α. (D) NF-kB in CF cells competes for the Nrf2 co-activator CBP/p300, thus preventing Nrf2 transcriptional activity.
Paper: Targeting the Heme Oxygenase 1/Carbon Monoxide Pathway to Resolve Lung Hyper-Inflammation and Restore a Regulated Immune Response in Cystic Fibrosis. Caterina Di Pietro, et al. Front Pharmacol. 2020;11:1059. PMC7372134, F3
Pathway figure: HO-1 dysregulation in cystic fibrosis (CF)
